Pathway figure: Depiction of Branched-Chain Amino Acids (BCAAs) in Diabetes with a Focus on Diabetic Microvascular Complications
Paper: Depiction of Branched-Chain Amino Acids (BCAAs) in Diabetes with a Focus on Diabetic Microvascular Complications. Daniela Maria Tanase, et al. J Clin Med. 2023 Sep;12(18):6053. PMC10531730, F1
Candidate Homo sapiens genes, from OCR of the figure and alias matching: IRS1, TSC1, TSC2, IGF1, RHEB

Caption: The BCAA catabolic and metabolic complex pathway regulates energy metabolism. Increased levels of BCAAs and fatty acids can interfere with normal insulin signaling through various mechanisms and ultimately lead to IR. In glycolysis and the Krebs cycle, NAD+ is reduced to form the NADH molecule. If NAD+ is not present, glycolysis will not be able to continue. IRS-1 (insulin receptor substrate-1); GLUT4 (glucose transporter type 4); SREBP (Sterol regulatory element binding proteins); Ras homolog enriched in brain (RHEB).
